EC 1.17.1.8: 4-hydroxy-tetrahydrodipicolinate reductase (BRENDA) (part 2 of 3)

Protein in Thermotoga maritima: dapB (Q9X1K8) [Pearce 2008]
Substrates and products in Thermotoga maritima: 2,3-dihydrodipicolinate + NAD(P)H -> 2,3,4,5-tetrahydrodipicolinate + NAD(P)+ [Pearce 2008]; 2,3-dihydrodipicolinate + NADH + H+ <=> 2,3,4,5-tetrahydrodipicolinate + NAD+ + H2O [Pearce 2008]
Cofactors in Thermotoga maritima: NADH (the enzyme has a greater affinity for NADPH than for NADH) [Pearce 2008]; NADPH (the enzyme has a greater affinity for NADPH than for NADH) [Pearce 2008]
Inhibitors (-) in Thermotoga maritima: 2,3-dihydrodipicolinate (the enzyme is inhibited by high concentrations of 2,3-dihydrodipicolinate) [Pearce 2008]; NADH [Pearce 2008]
Ki in Thermotoga maritima: 0.0051 mM for NADH (at 30°C) [Pearce 2008]; 0.0081 mM for NADH (at 45°C) [Pearce 2008]
KM in Thermotoga maritima: 0.0006 mM for NADPH (apparent value, at 30°C) [Pearce 2008]; 0.0018 mM for NADH (apparent value, at 45°C) [Pearce 2008]; 0.0021 mM for NADPH (apparent value, at 45°C) [Pearce 2008]; 0.0025 mM for NADH (apparent value, at 30°C) [Pearce 2008]; 0.0076 mM for 2,3-dihydrodipicolinate (apparent value, at 30°C) [Pearce 2008]; 0.013 mM for 2,3-dihydrodipicolinate (apparent value, at 45°C) [Pearce 2008]
kcat in Thermotoga maritima: 0.093 s-1 for NADH (apparent value, at 30°C) [Pearce 2008]; 0.49 s-1 for NADH (apparent value, at 45°C) [Pearce 2008]; 2.6 s-1 for NADPH (apparent value, at 30°C) [Pearce 2008]; 8.1 s-1 for 2,3-dihydrodipicolinate (apparent value, at 30°C) [Pearce 2008]; 17 s-1 for NADPH (apparent value, at 45°C) [Pearce 2008]; 19 s-1 for 2,3-dihydrodipicolinate (apparent value, at 45°C) [Pearce 2008]
Subunits in Thermotoga maritima: tetramer (x-ray crystallography) [Pearce 2008]
Thermal stability in Thermotoga maritima: 80-95 °C (the enzyme is stable for up to 48 h at 80°C, the melting temperature of DHDPR is at 95.7°C) [Pearce 2008]
Cloning in Thermotoga maritima: expressed in Escherichia coli XL-1 Blue cells [Pearce 2008]
Purification in Thermotoga maritima: His-Trap column chromatography [Pearce 2008]
Names used in Thermotoga maritima: DHDPR [Pearce 2008]

Protein in Bacillus subtilis: PCI 219 [Kimura 1975a, Kimura 1975b]
Reaction and mechanism in Bacillus subtilis: (S)-2,3,4,5-tetrahydropyridine-2,6-dicarboxylate + NAD(P)+ + H2O = (2S,4S)-4-hydroxy-2,3,4,5-tetrahydrodipicolinate + NAD(P)H + H+ (mechanism) [Kimura 1975b]
Natural substrates and products in Bacillus subtilis: 2,3-dihydrodipicolinate + NAD(P)H -> 2,3,4,5-tetrahydrodipicolinate + NAD(P)+ [Kimura 1975a, Kimura 1975b]
Cofactors in Bacillus subtilis: FMN (2 mol per mol of enzyme) [Kimura 1975a]; NADH (slight activity) [Kimura 1975a]; NADPH (3-4 times more effective than NADH) [Kimura 1975a]; FMN [Kimura 1975b]; NADPH [Kimura 1975b]
Inhibitors (-) in Bacillus subtilis: 1,10-phenanthroline [Kimura 1975a]; Cd2+ [Kimura 1975a]; Cu2+ [Kimura 1975a]; dipicolinate [Kimura 1975a]; Fe3+ [Kimura 1975a]; no inhibition by lysine and diaminopimelate [Kimura 1975a]; dipicolinate (non-competitively versus dihydrodipicolinate, competitive versus NADPH; positive cooperativity) [Kimura 1975b]
KM in Bacillus subtilis: 0.072 mM for NADPH [Kimura 1975b]; 0.77 mM for dihydrodipicolinate [Kimura 1975b]
Specific activity in Bacillus subtilis: 56.4 µmol/min/mg (purified enzyme) [Kimura 1975a]
Subunits in Bacillus subtilis: tetramer (4 * 18500, SDS-PAGE) [Kimura 1975a]
Molecular weight in Bacillus subtilis: 18500 Da (4 * 18500, SDS-PAGE) [Kimura 1975a]; 74000 Da (gel filtration) [Kimura 1975a]
pH optimum in Bacillus subtilis: 6.1 [Kimura 1975a]
pH range in Bacillus subtilis: 5.2-7.5 [Kimura 1975a]

Protein in Pseudomonas aeruginosa: studied in [Anand 2011]
Substrates and products in Pseudomonas aeruginosa: (2S,4S)-4-hydroxy-2,3,4,5-tetrahydrodipicolinate + NADH + H+ => (S)-2,3,4,5-tetrahydropyridine-2,6-dicarboxylate + NAD+ + H2O [Anand 2011]; (2S,4S)-4-hydroxy-2,3,4,5-tetrahydrodipicolinate + NADPH + H+ => (S)-2,3,4,5-tetrahydropyridine-2,6-dicarboxylate + NADP+ + H2O [Anand 2011]
Cofactors in Pseudomonas aeruginosa: NADH [Anand 2011]; NADPH [Anand 2011]
KM in Pseudomonas aeruginosa: 0.05 mM for NADPH (in 50 mM Tris-HCl, pH 8.0, at 37°C) [Anand 2011]; 0.065 mM for (2S,4S)-4-hydroxy-2,3,4,5-tetrahydrodipicolinate (in 50 mM Tris-HCl, pH 8.0, at 37°C) [Anand 2011]
Subunits in Pseudomonas aeruginosa: homotetramer (4 * 28000, calculated from amino acid sequence) [Anand 2011]; homotetramer (4 * 30000, His-tagged enzyme, SDS-PAGE) [Anand 2011]
Molecular weight in Pseudomonas aeruginosa: 28000 Da (4 * 28000, calculated from amino acid sequence) [Anand 2011]; 30000 Da (4 * 30000, His-tagged enzyme, SDS-PAGE) [Anand 2011]; 120000 Da (gel filtration) [Anand 2011]
pH optimum in Pseudomonas aeruginosa: 8 [Anand 2011]
pH range in Pseudomonas aeruginosa: 7-9 (at pH 7.0 and 9.0, approyimately 75% and 90% of the enzymatic activity is retained. Below pH 7.0 and above pH 9.0 a significant drop in activity is observed. At pH 11.0 an almost complete loss of activity is observed) [Anand 2011]
Temperature optimum in Pseudomonas aeruginosa: 40 °C [Anand 2011]
Temperature range in Pseudomonas aeruginosa: 30-50 °C (at 30°C and 50°C, approximately 57% and 85% of the enzymatic activity is retained. Between 50 and 60°C a fast decrease in activity is observed with increasing temperature. Complete loss of activity occurs above 60°C) [Anand 2011]
Cloning in Pseudomonas aeruginosa: expressed in Escherichia coli BL21(DE3) cells [Anand 2011]
Purification in Pseudomonas aeruginosa: Ni-NTA agarose column chromatography [Anand 2011]
Names used in Pseudomonas aeruginosa: DapB [Anand 2011]; DHDPR [Anand 2011]; dihydrodipicolinate reductase [Anand 2011]; EC 1.3.1.26 (formerly) [Anand 2011]

Protein in Selaginella moellendorffii: SELMODRAFT_168311 (D8R6G2) [Watkin 2018]
Natural substrates and products in Selaginella moellendorffii: (2S,4S)-4-hydroxy-2,3,4,5-tetrahydrodipicolinate + NAD(P)H + H+ -> (S)-2,3,4,5-tetrahydropyridine-2,6-dicarboxylate + NAD(P)+ + H2O (the enzyme catalyses the second reaction in the diaminopimelate pathway of lysine biosynthesis in bacteria and plants) [Watkin 2018]
Substrates and products in Selaginella moellendorffii: (2S,4S)-4-hydroxy-2,3,4,5-tetrahydrodipicolinate + NADH + H+ -> (S)-2,3,4,5-tetrahydropyridine-2,6-dicarboxylate + NAD+ + H2O [Watkin 2018]; (2S,4S)-4-hydroxy-2,3,4,5-tetrahydrodipicolinate + NADPH + H+ -> (S)-2,3,4,5-tetrahydropyridine-2,6-dicarboxylate + NADP+ + H2O [Watkin 2018]
Cofactors in Selaginella moellendorffii: NADH [Watkin 2018]; NADPH [Watkin 2018]
Inhibitors (-) in Selaginella moellendorffii: (2S,4S)-4-hydroxy-2,3,4,5-tetrahydrodipicolinate (dihydrodipicolinate reductase enzymes from plants are much more prone to substrate inhibition than the bacterial enzymes, which appears to be a consequence of increased flexibility of the substrate-binding loop and higher affinity for the nucleotide substrate) [Watkin 2018]
Ki in Selaginella moellendorffii: 0.032 mM for (2S,4S)-4-hydroxy-2,3,4,5-tetrahydrodipicolinate (pH 8.0, 25°C, cofactor: NADH) [Watkin 2018]; 1.3 mM for (2S,4S)-4-hydroxy-2,3,4,5-tetrahydrodipicolinate (pH 8.0, 25°C, cofactor: NADPH) [Watkin 2018]
KM in Selaginella moellendorffii: 0.0014 mM for NADH (pH 8.0, 25°C) [Watkin 2018]; 0.0068 mM for NADPH (pH 8.0, 25°C) [Watkin 2018]; 0.012 mM for (2S,4S)-4-hydroxy-2,3,4,5-tetrahydrodipicolinate (pH 8.0, 25°C, cofactor: NADH) [Watkin 2018]; 0.058 mM for (2S,4S)-4-hydroxy-2,3,4,5-tetrahydrodipicolinate (pH 8.0, 25°C, cofactor: NADPH) [Watkin 2018]
kcat in Selaginella moellendorffii: 49 s-1 for (2S,4S)-4-hydroxy-2,3,4,5-tetrahydrodipicolinate (pH 8.0, 25°C, cofactor: NADH) [Watkin 2018]; 63 s-1 for (2S,4S)-4-hydroxy-2,3,4,5-tetrahydrodipicolinate (pH 8.0, 25°C, cofactor: NADPH) [Watkin 2018]
Function in Selaginella moellendorffii: metabolism (the enzyme catalyses the second reaction in the diaminopimelate pathway of lysine biosynthesis in bacteria and plants) [Watkin 2018]
Subunits in Selaginella moellendorffii: dimer (the dimer forms through the intra-strand interface. Unique secondary features in plant enzymes block tetramer assembly) [Watkin 2018]
Molecular weight in Selaginella moellendorffii: 64200 Da (calculated) [Watkin 2018]
pH optimum in Selaginella moellendorffii: 8 (assay at) [Watkin 2018]
Temperature optimum in Selaginella moellendorffii: 25 °C (assay at) [Watkin 2018]
Crystal structure in Selaginella moellendorffii: sitting-drop vapour-diffusion method [Watkin 2018]
Names used in Selaginella moellendorffii: DHDPR [Watkin 2018]

Protein in Vitis vinifera: VIT_05s0094g01480 (F6HB41) [Watkin 2018]
Natural substrates and products in Vitis vinifera: (2S,4S)-4-hydroxy-2,3,4,5-tetrahydrodipicolinate + NAD(P)H + H+ -> (S)-2,3,4,5-tetrahydropyridine-2,6-dicarboxylate + NAD(P)+ + H2O (the enzyme catalyses the second reaction in the diaminopimelate pathway of lysine biosynthesis in bacteria and plants) [Watkin 2018]
Substrates and products in Vitis vinifera: (2S,4S)-4-hydroxy-2,3,4,5-tetrahydrodipicolinate + NADH + H+ -> (S)-2,3,4,5-tetrahydropyridine-2,6-dicarboxylate + NAD+ + H2O [Watkin 2018]; (2S,4S)-4-hydroxy-2,3,4,5-tetrahydrodipicolinate + NADPH + H+ -> (S)-2,3,4,5-tetrahydropyridine-2,6-dicarboxylate + NADP+ + H2O [Watkin 2018]
Cofactors in Vitis vinifera: NADH [Watkin 2018]; NADPH [Watkin 2018]
Inhibitors (-) in Vitis vinifera: (2S,4S)-4-hydroxy-2,3,4,5-tetrahydrodipicolinate (dihydrodipicolinate reductase enzymes from plants are much more prone to substrate inhibition than the bacterial enzymes, which appears to be a consequence of increased flexibility of the substrate-binding loop and higher affinity for the nucleotide substrate) [Watkin 2018]
Ki in Vitis vinifera: 0.76 mM for (2S,4S)-4-hydroxy-2,3,4,5-tetrahydrodipicolinate (pH 8.0, 25°C, cofactor: NADH) [Watkin 2018]; 1.8 mM for (2S,4S)-4-hydroxy-2,3,4,5-tetrahydrodipicolinate (pH 8.0, 25°C, cofactor: NADPH) [Watkin 2018]
KM in Vitis vinifera: 0.0031 mM for (2S,4S)-4-hydroxy-2,3,4,5-tetrahydrodipicolinate (pH 8.0, 25°C, cofactor: NADH) [Watkin 2018]; 0.0047 mM for NADH (pH 8.0, 25°C) [Watkin 2018]; 0.0092 mM for (2S,4S)-4-hydroxy-2,3,4,5-tetrahydrodipicolinate (pH 8.0, 25°C, cofactor: NADPH) [Watkin 2018]; 0.016 mM for NADPH (pH 8.0, 25°C) [Watkin 2018]
kcat in Vitis vinifera: 14 s-1 for (2S,4S)-4-hydroxy-2,3,4,5-tetrahydrodipicolinate (pH 8.0, 25°C, cofactor: NADH) [Watkin 2018]; 21 s-1 for (2S,4S)-4-hydroxy-2,3,4,5-tetrahydrodipicolinate (pH 8.0, 25°C, cofactor: NADPH) [Watkin 2018]
Function in Vitis vinifera: metabolism (the enzyme catalyses the second reaction in the diaminopimelate pathway of lysine biosynthesis in bacteria and plants) [Watkin 2018]
Subunits in Vitis vinifera: dimer (the dimer forms through the intra-strand interface. Unique secondary features in plant enzymes block tetramer assembly) [Watkin 2018]
Molecular weight in Vitis vinifera: 62900 Da (calculated) [Watkin 2018]
pH optimum in Vitis vinifera: 8 (assay at) [Watkin 2018]
Temperature optimum in Vitis vinifera: 25 °C (assay at) [Watkin 2018]
Cloning in Vitis vinifera: expression in Escherichia coli BL21 (DE3) cells [Watkin 2018]
Names used in Vitis vinifera: DHDPR [Watkin 2018]

Protein in Zea mays: studied in [Tyagi 1983]
Natural substrates and products in Zea mays: 2,3-dihydrodipicolinate + NAD(P)H -> 2,3,4,5-tetrahydrodipicolinate + NAD(P)+ [Tyagi 1983]
Cofactors in Zea mays: NADH (slight activity) [Tyagi 1983]; NADPH [Tyagi 1983]
Inhibitors (-) in Zea mays: 2-pyridine carboxylic acid [Tyagi 1983]; alpha-picolinic acid (higher concentration) [Tyagi 1983]; dipicolinate [Tyagi 1983]; isocinchomeronic acid [Tyagi 1983]; isophthalic acid (higher concentration) [Tyagi 1983]; L-pipecolic acid (higher concentration) [Tyagi 1983]; NADP+ [Tyagi 1983]
Ki in Zea mays: 0.9 mM for dipicolinate [Tyagi 1983]
KM in Zea mays: 0.046 mM for NADPH [Tyagi 1983]; 0.43 mM for dihydrodipicolinate [Tyagi 1983]
Source tissue in Zea mays: seed [Tyagi 1983]
Molecular weight in Zea mays: 80000-84000 Da (gel filtration) [Tyagi 1983]
pH optimum in Zea mays: 7 [Tyagi 1983]
Thermal stability in Zea mays: 45 °C (5 min, 31% activity) [Tyagi 1983]
Purification in Zea mays: partial [Tyagi 1983]

Protein in Arabidopsis thaliana: studied in [Shimizu 2007]; DAPB2 (Q8LB01) [Watkin 2018]
Natural substrates and products in Arabidopsis thaliana: (2S,4S)-4-hydroxy-2,3,4,5-tetrahydrodipicolinate + NAD(P)H + H+ -> (S)-2,3,4,5-tetrahydropyridine-2,6-dicarboxylate + NAD(P)+ + H2O (the enzyme catalyses the second reaction in the diaminopimelate pathway of lysine biosynthesis in bacteria and plants) [Watkin 2018]
Substrates and products in Arabidopsis thaliana: (2S,4S)-4-hydroxy-2,3,4,5-tetrahydrodipicolinate + NAD(P)H + H+ -> (S)-2,3,4,5-tetrahydropyridine-2,6-dicarboxylate + NAD(P)+ + H2O [Watkin 2018]
Inhibitors (-) in Arabidopsis thaliana: (2S,4S)-4-hydroxy-2,3,4,5-tetrahydrodipicolinate (dihydrodipicolinate reductase enzymes from plants are much more prone to substrate inhibition than the bacterial enzymes, which appears to be a consequence of increased flexibility of the substrate-binding loop and higher affinity for the nucleotide substrate) [Watkin 2018]
Function in Arabidopsis thaliana: metabolism (the enzyme catalyses the second reaction in the diaminopimelate pathway of lysine biosynthesis in bacteria and plants) [Watkin 2018]
Localisation in Arabidopsis thaliana: chloroplast [Shimizu 2007]; not in the thylakoid membranes [Shimizu 2007]; stroma [Shimizu 2007]
Source tissue in Arabidopsis thaliana: leaf specifically expressed in leaves [Shimizu 2007]; not found in roots [Shimizu 2007]
Subunits in Arabidopsis thaliana: dimer (the dimer forms through the intra-strand interface. Unique secondary features in plant enzymes block tetramer assembly) [Watkin 2018]
Molecular weight in Arabidopsis thaliana: 29200 predicted molecular weight of mature CRR1 [Shimizu 2007]
pH optimum in Arabidopsis thaliana: 8 (assay at) [Watkin 2018]
Temperature optimum in Arabidopsis thaliana: 25 °C (assay at) [Watkin 2018]
Crystal structure in Arabidopsis thaliana: vapour-diffusion method [Watkin 2018]
Names used in Arabidopsis thaliana: CRR1 [Shimizu 2007]; dihydrodipicolinate reductase-like protein [Shimizu 2007]; DHDPR [Watkin 2018]

Protein in Neisseria meningitidis: dapB (Q9K1F1) [Watkin 2018]
Natural substrates and products in Neisseria meningitidis: (2S,4S)-4-hydroxy-2,3,4,5-tetrahydrodipicolinate + NAD(P)H + H+ -> (S)-2,3,4,5-tetrahydropyridine-2,6-dicarboxylate + NAD(P)+ + H2O [Watkin 2018]
Substrates and products in Neisseria meningitidis: (2S,4S)-4-hydroxy-2,3,4,5-tetrahydrodipicolinate + NADH + H+ -> (S)-2,3,4,5-tetrahydropyridine-2,6-dicarboxylate + NAD+ + H2O [Watkin 2018]; (2S,4S)-4-hydroxy-2,3,4,5-tetrahydrodipicolinate + NADPH + H+ -> (S)-2,3,4,5-tetrahydropyridine-2,6-dicarboxylate + NADP+ + H2O [Watkin 2018]
Inhibitors (-) in Neisseria meningitidis: (2S,4S)-4-hydroxy-2,3,4,5-tetrahydrodipicolinate (dihydrodipicolinate reductase enzymes from plants are much more prone to substrate inhibition than the bacterial enzymes, which appears to be a consequence of increased flexibility of the substrate-binding loop and higher affinity for the nucleotide substrate) [Watkin 2018]
Ki in Neisseria meningitidis: 5.5 mM for (2S,4S)-4-hydroxy-2,3,4,5-tetrahydrodipicolinate (pH 8.0, 25°C, cofactor: NADH) [Watkin 2018]
KM in Neisseria meningitidis: 0.0005 mM for NADH (pH 8.0, 25°C) [Watkin 2018]; 0.012 mM for NADPH (pH 8.0, 25°C) [Watkin 2018]; 0.013 mM for (2S,4S)-4-hydroxy-2,3,4,5-tetrahydrodipicolinate (pH 8.0, 25°C, cofactor: NADH) [Watkin 2018]; 0.085 mM for (2S,4S)-4-hydroxy-2,3,4,5-tetrahydrodipicolinate (pH 8.0, 25°C, cofactor: NADPH) [Watkin 2018]
kcat in Neisseria meningitidis: 43 s-1 for (2S,4S)-4-hydroxy-2,3,4,5-tetrahydrodipicolinate (pH 8.0, 25°C, cofactor: NADPH) [Watkin 2018]; 77 s-1 for (2S,4S)-4-hydroxy-2,3,4,5-tetrahydrodipicolinate (pH 8.0, 25°C, cofactor: NADH) [Watkin 2018]
Subunits in Neisseria meningitidis: tetramer [Watkin 2018]
Molecular weight in Neisseria meningitidis: 113000 Da (calculated) [Watkin 2018]
pH optimum in Neisseria meningitidis: 8 (assay at) [Watkin 2018]
Temperature optimum in Neisseria meningitidis: 25 °C (assay at) [Watkin 2018]
Crystal structure in Neisseria meningitidis: sitting-drop vapour-diffusion method [Watkin 2018]
Names used in Neisseria meningitidis: DapB [Watkin 2018]; DHDPR [Watkin 2018]

Protein in Bacillus cereus: studied in [Kimura 1977]
Natural substrates and products in Bacillus cereus: 2,3-dihydrodipicolinate + NAD(P)H -> 2,3,4,5-tetrahydrodipicolinate + NAD(P)+ [Kimura 1977]
Cofactors in Bacillus cereus: no flavins [Kimura 1977]; NADH (slight activity) [Kimura 1977]; NADPH (3-4 times more effective than NADH) [Kimura 1977]
Activators (+) in Bacillus cereus: no flavins [Kimura 1977]
Inhibitors (-) in Bacillus cereus: dipicolinate (non-competitively versus dihydrodipicolinate, competitive versus NADPH) [Kimura 1977]; no inhibition by lysine and diaminopimelate [Kimura 1977]; NADP+ [Kimura 1977]; pyridine 2,6-dicarboxylic acid [Kimura 1977]
Ki in Bacillus cereus: 0.085 mM for dipicolinate [Kimura 1977]
KM in Bacillus cereus: 0.008 mM for NADPH [Kimura 1977]; 0.062 mM for dihydrodipicolinate [Kimura 1977]
Specific activity in Bacillus cereus: 4.67 µmol/min/mg [Kimura 1977]
Molecular weight in Bacillus cereus: 155000 Da (gel filtration) [Kimura 1977]
pH optimum in Bacillus cereus: 7.4 [Kimura 1977]
Temperature optimum in Bacillus cereus: 30 °C (assay at) [Kimura 1977]

Protein in Priestia megaterium: studied in [Kimura 1977]
Natural substrates and products in Priestia megaterium: 2,3-dihydrodipicolinate + NAD(P)H -> 2,3,4,5-tetrahydrodipicolinate + NAD(P)+ [Kimura 1977]
Cofactors in Priestia megaterium: no flavins [Kimura 1977]; NADH (slight activity) [Kimura 1977]; NADPH (3-4 times more effective than NADH) [Kimura 1977]
Activators (+) in Priestia megaterium: no flavins [Kimura 1977]
Inhibitors (-) in Priestia megaterium: dipicolinate (non-competitively versus dihydrodipicolinate, competitive versus NADPH) [Kimura 1977]; no inhibition by lysine and diaminopimelate [Kimura 1977]; NADP+ [Kimura 1977]; pyridine 2,6-dicarboxylic acid [Kimura 1977]
Ki in Priestia megaterium: 0.14 mM for dipicolinate [Kimura 1977]
KM in Priestia megaterium: 0.013 mM for NADPH [Kimura 1977]; 0.059 mM for dihydrodipicolinate [Kimura 1977]
Specific activity in Priestia megaterium: 6.86 µmol/min/mg [Kimura 1977]
Molecular weight in Priestia megaterium: 150000 Da (gel filtration) [Kimura 1977]
pH optimum in Priestia megaterium: 7.2 [Kimura 1977]
Temperature optimum in Priestia megaterium: 30 °C (assay at) [Kimura 1977]

Protein in Lysinibacillus sphaericus: NCTC 9602 [Bartlett 1986]
Reaction and mechanism in Lysinibacillus sphaericus: (S)-2,3,4,5-tetrahydropyridine-2,6-dicarboxylate + NAD(P)+ + H2O = (2S,4S)-4-hydroxy-2,3,4,5-tetrahydrodipicolinate + NAD(P)H + H+ (partly repressed by lysine) [Bartlett 1986]
Natural substrates and products in Lysinibacillus sphaericus: 2,3-dihydrodipicolinate + NAD(P)H -> 2,3,4,5-tetrahydrodipicolinate + NAD(P)+ (highest activity during exponential growth phase) [Bartlett 1986]; 2,3-dihydrodipicolinate + NAD(P)H -> 2,3,4,5-tetrahydrodipicolinate + NAD(P)+ (repressed by lysine) [Bartlett 1986]
Substrates and products in Lysinibacillus sphaericus: 2,3-dihydrodipicolinate + NAD(P)H -> 2,3,4,5-tetrahydrodipicolinate + NAD(P)+ [Bartlett 1986]
Inhibitors (-) in Lysinibacillus sphaericus: 1,10-phenanthroline [Bartlett 1986]; dipicolinate [Bartlett 1986]; not inhibited by lysine, methionine and threonine [Bartlett 1986]
Specific activity in Lysinibacillus sphaericus: 0.029 µmol/min/mg (during stationary phase) [Bartlett 1986]; 0.04 µmol/min/mg (during late exponential phase) [Bartlett 1986]
pH optimum in Lysinibacillus sphaericus: 7.2 [Bartlett 1986]
Temperature optimum in Lysinibacillus sphaericus: 30 °C (assay at) [Bartlett 1986]

Protein in Trichormus variabilis: dapA (Q3M723) [Christensen 2016]
Substrates and products in Trichormus variabilis: (2S,4S)-4-hydroxy-2,3,4,5-tetrahydrodipicolinate + NADH + H+ -> (S)-2,3,4,5-tetrahydropyridine-2,6-dicarboxylate + NAD+ + H2O [Christensen 2016]
Inhibitors (-) in Trichormus variabilis: (2S,4S)-4-hydroxy-2,3,4,5-tetrahydrodipicolinate (when NADPH is employed as the cofactor) [Christensen 2016]
KM in Trichormus variabilis: 0.31 mM for NADH (30°C, pH not specified in the publication) [Christensen 2016]; 3.6 mM for (2S,4S)-4-hydroxy-2,3,4,5-tetrahydrodipicolinate (30°C, pH not specified in the publication) [Christensen 2016]
Subunits in Trichormus variabilis: homotetramer [Christensen 2016]
Molecular weight in Trichormus variabilis: 139000 Da (analytical ultracentrifugation) [Christensen 2016]
Temperature optimum in Trichormus variabilis: 30 °C (assay at) [Christensen 2016]
Crystal structure in Trichormus variabilis: crystal structure is determined at 1.92 A [Christensen 2016]
Cloning in Trichormus variabilis: expression in Escherichia coli as His-tagged construct [Christensen 2016]
Names used in Trichormus variabilis: DHDPR [Christensen 2016]

Protein in Lactiplantibacillus plantarum: studied in [Cahyanto 2006a]; Q76D21 (recombinant enzyme) [Cahyanto 2006b]
Substrates and products in Lactiplantibacillus plantarum: 2,3-dihydrodipicolinate + NAD(P)H -> 2,3,4,5-tetrahydrodipicolinate + NAD(P)+ [Cahyanto 2006a]
Cofactors in Lactiplantibacillus plantarum: NAD(P)H [Cahyanto 2006a]
Inhibitors (-) in Lactiplantibacillus plantarum: no regulation of enzyme by amino acids from the aspartate family [Cahyanto 2006a]; neither repression nor inhibition by the end products of lysine biosynthetic pathway [Cahyanto 2006b]
Specific activity in Lactiplantibacillus plantarum: 1.153 µmol/min/mg (pH 7.5, 30°C, recombinant enzyme) [Cahyanto 2006a]
Subunits in Lactiplantibacillus plantarum: x * 28500, calculated [Cahyanto 2006b]
Molecular weight in Lactiplantibacillus plantarum: 28500 Da (x * 28500, calculated) [Cahyanto 2006b]
Cloning in Lactiplantibacillus plantarum: functional complementation in Escherichia coli [Cahyanto 2006b]

Protein in Bartonella henselae: dapB (Q6G2G3) [Cala 2016]
Natural substrates and products in Bartonella henselae: (2S,4S)-4-hydroxy-2,3,4,5-tetrahydrodipicolinate + NAD(P)H + H+ -> (S)-2,3,4,5-tetrahydropyridine-2,6-dicarboxylate + NAD(P)+ + H2O (the enzyme catalyzes the second committed step in the diaminopimelate/lysine anabolic pathways) [Cala 2016]
Function in Bartonella henselae: metabolism (the enzyme catalyzes the second committed step in the diaminopimelate/lysine anabolic pathways) [Cala 2016]
Subunits in Bartonella henselae: tetramer (4 * 28000, SDS-PAGE) [Cala 2016]
Molecular weight in Bartonella henselae: 28000 Da (SDS-PAGE) [Cala 2016]; 114000 Da (size-exclusion chromatography) [Cala 2016]
Crystal structure in Bartonella henselae: sitting-drop vapor-diffusion, protein crystals are grown in conditions consisting of 5%(w/v) PEG 4000, 200 mM sodium acetate, 100 mM sodium citrate tribasic pH 5.5 and are shown to diffract to about 2.3 A resolution. They belong to space group P4(3)22, with unit cell parameters a = 109.38, b = 109.38, c = 176.95 A [Cala 2016]
Cloning in Bartonella henselae: expression in Escherichia coli BL21 (DE3) R3 Rosetta cells [Cala 2016]
Names used in Bartonella henselae: DapB [Cala 2016]

Protein in Mycobacterium tuberculosis H37Rv: dapB (P9WP23) (gene dapB) [Cirilli 2003]; dapB (P9WP23) [Janowski 2010, Shrivastava 2016]
Natural substrates and products in Mycobacterium tuberculosis H37Rv: 2,3-dihydrodipicolinate + NAD(P)H -> 2,3,4,5-tetrahydrodipicolinate + NAD(P)+ (second step in the biosynthesis of meso-diaminopimelate, a bacterial cell wall component, and is involved in L-lysine biosynthesis) [Cirilli 2003]
Substrates and products in Mycobacterium tuberculosis H37Rv: 2,3-dihydrodipicolinate + NAD(P)H -> 2,3,4,5-tetrahydrodipicolinate + NAD(P)+ [Cirilli 2003]; 2,3-dihydrodipicolinate + NADH + H+ <=> 2,3,4,5-tetrahydrodipicolinate + NAD+ + H2O [Cirilli 2003]; (2S,4S)-4-hydroxy-2,3,4,5-tetrahydrodipicolinate + NADH + H+ => (S)-2,3,4,5-tetrahydropyridine-2,6-dicarboxylate + NAD+ + H2O [Janowski 2010]; (2S,4S)-4-hydroxy-2,3,4,5-tetrahydrodipicolinate + NADPH + H+ => (S)-2,3,4,5-tetrahydropyridine-2,6-dicarboxylate + NADP+ + H2O [Janowski 2010]; (2S,4S)-4-hydroxy-2,3,4,5-tetrahydrodipicolinate + NADPH + H+ -> (S)-2,3,4,5-tetrahydropyridine-2,6-dicarboxylate + NADP+ + H2O [Shrivastava 2016]

Protein in Corynebacterium glutamicum ATCC 13032: dapB (P40110) [Sagong 2016]
Natural substrates and products in Corynebacterium glutamicum ATCC 13032: (2S,4S)-4-hydroxy-2,3,4,5-tetrahydrodipicolinate + NAD(P)H + H+ -> (S)-2,3,4,5-tetrahydropyridine-2,6-dicarboxylate + NAD(P)+ + H2O (the enzyme is involved in L-lysine biosynthesis) [Sagong 2016]; (S)-2,3,4,5-tetrahydropyridine-2,6-dicarboxylate + NAD(P)+ + H2O -> (2S,4S)-4-hydroxy-2,3,4,5-tetrahydrodipicolinate + NAD(P)H + H+ (involved in L-lysine biosynthesis) [Sagong 2016]
Substrates and products in Corynebacterium glutamicum ATCC 13032: (2S,4S)-4-hydroxy-2,3,4,5-tetrahydrodipicolinate + NAD(P)H + H+ -> (S)-2,3,4,5-tetrahydropyridine-2,6-dicarboxylate + NAD(P)+ + H2O (it is proposed that the the domain movement for active site constitution occurs when both cofactor and substrate bind to the enzyme) [Sagong 2016]; (S)-2,3,4,5-tetrahydropyridine-2,6-dicarboxylate + NAD+ + H2O -> (2S,4S)-4-hydroxy-2,3,4,5-tetrahydrodipicolinate + NADH + H+ (the enzyme utilizes both NADH and NADPH as cofactors) [Sagong 2016]; (S)-2,3,4,5-tetrahydropyridine-2,6-dicarboxylate + NADP+ + H2O -> (2S,4S)-4-hydroxy-2,3,4,5-tetrahydrodipicolinate + NADPH + H+ (the enzyme utilizes both NADH and NADPH as cofactors) [Sagong 2016]

Protein in Brucella abortus: dapB (Q2YJN7) [Li 2018]
Function in Brucella abortus: physiological function Brucellae are intracellular bacterial pathogens that cause Brucellosis. Earlier immune response plays an important role in the Brucella infection. The dihydrodipicolinate reductase protein could induce Th1 and Th2-type immune responses in vivo and in vitro [Li 2018]
Molecular weight in Brucella abortus: 30780 SDS-PAGE [Li 2018]
Cloning in Brucella abortus: expressed in Escherichia coli BL21 (DE3) [Li 2018]
Names used in Brucella abortus: DapB [Li 2018]; dihydrodipicolinate reductase [Li 2018]

Protein in Brevibacillus brevis: ATCC 10068 and asporogenic mutant BH 7 [Rao 1985]
Natural substrates and products in Brevibacillus brevis: 2,3-dihydrodipicolinate + NAD(P)H -> 2,3,4,5-tetrahydrodipicolinate + NAD(P)+ (highest activity during exponential growth phase) [Rao 1985]; 2,3-dihydrodipicolinate + NAD(P)H -> 2,3,4,5-tetrahydrodipicolinate + NAD(P)+ (no regulatory effect of lysine) [Rao 1985]
Substrates and products in Brevibacillus brevis: 2,3-dihydrodipicolinate + NAD(P)H -> 2,3,4,5-tetrahydrodipicolinate + NAD(P)+ [Rao 1985]
Specific activity in Brevibacillus brevis: 0.01-0.079 µmol/min/mg (depending on growth phase, similar course but lower activity for asporogenic mutant BH 7) [Rao 1985]

Protein in Acinetobacter baumannii: studied in [Kaushik 2013]
Crystal structure in Acinetobacter baumannii: crystals are grown using the hanging-drop vapour-diffusion method. The crystals belong to the orthorhombic space group P222, with unit-cell parameters a: 80.0, b: 100.8, c: 147.6 A, and contain four molecules in the asymmetric unit [Kaushik 2013]
Cloning in Acinetobacter baumannii: expressed in Escherichia coli [Kaushik 2013]
Names used in Acinetobacter baumannii: AbDHDPR [Kaushik 2013]; dihydrodipicolinate reductase [Kaushik 2013]

References:
[Bartlett 1986] Bartlett, A.T.M.; White, P.J. Regulation of the enzymes of lysine biosynthesis in Bacillus sphaericus NCTC 9602 during vegetative growth (1986), J. Gen. Microbiol., 132, 3169-3177.
[Rao 1985] Rao, A.S. Regulation of lysine and dipicolinic acid biosynthesis in Bacillus brevis ATCC 10068: significance of derepression of the enzymes during the change from vegetative growth to sporulation (1985), Arch. Microbiol., 141, 143-150.
[Tyagi 1983] Tyagi, V.V.S.; Henke, R.R.; Farkas, W.R. Partial purification and characterization of dihydrodipicolinic acid reductase from maize (1983), Plant Physiol., 73, 687-691.
[Kimura 1977] Kimura, K.; Goto, T. Dihydrodipicolinate reductases from Bacillus cereus and Bacillus megaterium (1977), J. Biochem., 81, 1367-1373.
[Kimura 1975a] Kimura, K. A new flavin enzyme catalyzing the reduction of dihydrodipicolinate in sporulating Bacillus subtilis I. Purification and properties (1975), J. Biochem., 77, 405-413.
[Kimura 1975b] Kimura, K.; Goto, T. A new flavin enzyme catalyzing the reduction of dihydrodipicolinate in sporulating Bacillus subtilis. II. Kinetics and regulatory function (1975), J. Biochem., 77, 415-420.
[Cirilli 2003] Cirilli, M.; Zheng, R.; Scapin, G.; Blanchard, J.S. The three-dimensional structures of the Mycobacterium tuberculosis dihydrodipicolinate reductase-NADH-2,6-PDC and -NADPH-2,6-PDC complexes. Structural and mutagenic analysis of relaxed nucleotide specificity (2003), Biochemistry, 42, 10644-10650.
[Cahyanto 2006a] Cahyanto, M.N.; Kawasaki, H.; Nagashio, M.; Fujiyama, K.; Seki, T. Regulation of aspartokinase, aspartate semialdehyde dehydrogenase, dihydrodipicolinate synthase and dihydrodipicolinate reductase in Lactobacillus plantarum (2006), Microbiology, 152, 105-112.
[Cahyanto 2006b] Cahyanto, M.N.; Kawasaki, H.; Fujiyama, K.; Seki, T. Cloning of Lactobacillus plantarum IAM 12477 lysine biosynthetic genes encoding functional aspartate semialdehyde dehydrogenase, dihydrodipicolinate synthase, and dihydrodipicolinate reductase (2006), World J. Microbiol. Biotechnol., 22, 409-416.
[Pearce 2008] Pearce, F.G.; Sprissler, C.; Gerrard, J.A. Characterization of dihydrodipicolinate reductase from Thermotoga maritima reveals evolution of substrate binding kinetics (2008), J. Biochem., 143, 617-623.
[Shimizu 2007] Shimizu, H.; Shikanai, T. Dihydrodipicolinate reductase-like protein, CRR1, is essential for chloroplast NAD(P)H dehydrogenase in Arabidopsis (2007), Plant J., 52, 539-547.
[Janowski 2010] Janowski, R.; Kefala, G.; Weiss, M.S. The structure of dihydrodipicolinate reductase (DapB) from Mycobacterium tuberculosis in three crystal forms (2010), Acta Crystallogr. Sect. D, 66, 61-72.
[Anand 2011] Anand, V.; Gautam, A.; Sareen, D.; Singh, T.; Tewari, R. Molecular cloning, biochemical and biophysical studies of dihydrodipicolinate reductase of Pseudomonas aeruginosa PAO1 (2011), Int. J. Integr. Biol., 11, 145-152.
[Kaushik 2013] Kaushik, S.; Singh, A.; Sinha, M.; Kaur, P.; Sharma, S.; Singh, T.P. Cloning, expression, crystallization and preliminary structural studies of dihydrodipicolinate reductase from Acinetobacter baumannii (2013), Acta Crystallogr. Sect. F, 69, 653-656.
[Cala 2016] Cala, A.R.; Nadeau, M.T.; Abendroth, J.; Staker, B.L.; Reers, A.R.; Weatherhead, A.W.; Dobson, R.C.; Myler, P.J.; Hudson, A.O. The crystal structure of dihydrodipicolinate reductase from the human-pathogenic bacterium Bartonella henselae strain Houston-1 at 2.3 A resolution (2016), Acta Crystallogr. Sect. F, 72, 885-891 .
[Watkin 2018] Watkin, S.A.J.; Keown, J.R.; Richards, E.; Goldstone, D.C.; Devenish, S.R.A.; Grant Pearce, F. Plant DHDPR forms a dimer with unique secondary structure features that preclude higher-order assembly (2018), Biochem. J., 475, 137-150 .
[Sagong 2016] Sagong, H.Y.; Kim, K.J. Structural insight into dihydrodipicolinate reductase from Corynebacterium glutamicum for lysine biosynthesis (2016), J. Microbiol. Biotechnol., 26, 226-232 .
[Shrivastava 2016] Shrivastava, P.; Navratna, V.; Silla, Y.; Dewangan, R.P.; Pramanik, A.; Chaudhary, S.; Rayasam, G.; Kumar, A.; Gopal, B.; Ramachandran, S. Inhibition of Mycobacterium tuberculosis dihydrodipicolinate synthase by alpha-ketopimelic acid and its other structural analogues (2016), Sci. Rep., 6, 30827 .
[Christensen 2016] Christensen, J.B.; Soares da Costa, T.P.; Faou, P.; Pearce, F.G.; Panjikar, S.; Perugini, M.A. Structure and function of cyanobacterial DHDPS and DHDPR (2016), Sci. Rep., 6, 37111 .
[Li 2018] Li, Z.; Zhang, H.; Zhang, J.; Xi, L.; Yang, G.; Wang, S.; Zhou, Q.; Zhang, X.; Zhang, J. Brucella abortus phosphoglyceromutase and dihydrodipicolinate reductase induce Th1 and Th2-related immune responses (2018), World J. Microbiol. Biotechnol., 34, 22 .